MNXR204507: reaction in the MetaNetX namespace

Reaction: cerivastatin-M23-glucuronide [side 1] + H(+) [side 1] + ADP [side 1] + phosphate [side 1] = cerivastatin-M23-glucuronide [side 2] + ATP [side 1] + H2O [side 1]
Mass and charge balanced. Transport between compartments.

The same reaction in each source database:
- VMH CVM23GLUCabc: Water [cytosol] + ATP [cytosol] + cerivastatin-M23-glucuronide [extracellular] => h [cytosol] + ADP [cytosol] + hydrogenphosphate [cytosol] + cerivastatin-M23-glucuronide [cytosol]
